Organism: Pseudomonas aeruginosa PAO1
Location: Cytoplasmic
Specific function: protein binding

Protein: hypothetical protein (PA1466)